MNXR179704: polygalacturonase, putative / pectinase, putative

Reaction: 4-(4-deoxy-beta-D-gluc-4-enosyluronic acid)-D-galacturonic acid = H2O
Not balanced or not checked.
Compounds:
- 4-(4-deoxy-beta-D-gluc-4-enosyluronic acid)-D-galacturonic acid (MNXM727197; chebi:15863), C12H16O12, charge 0, SMILES O=C(O)C1=C[C@H](O)[C@@H](O)[C@H](O[C@@H]2[C@H](O)[C@@H](O)C(O)O[C@@H]2C(=O)O)O1
- H2O (WATER; mnx:WATER), H2O, charge 0, SMILES [H]O[H]
EC numbers: 3.2.1.15 (endo-polygalacturonase)

The same reaction in each source database:
- ModelSEED rxn31233 (polygalacturonase, putative / pectinase, putative; R_R02360_c): H2O = 4-(4-Deoxy-beta-D-gluc-4-enuronosyl)-D-galacturonate
